Organism: Homo sapiens
EC: 3.1.3.16
Location: Nucleus; Cytoplasm; Cytoplasm; cytoskeleton; Chromosome; centromere; spindle pole
General function: Involved in hydrolase activity
Specific function: PP2A is the major phosphatase for microtubule-associated proteins (MAPs). PP2A can modulate the activity of phosphorylase B kinase casein kinase 2, mitogen-stimulated S6 kinase, and MAP-2 kinase. Cooperates with SGOL2 to protect centromeric cohesin from separase-mediated cleavage in oocytes specifically during meiosis I (By similarity). Can dephosphorylate SV40 large T antigen and p53/TP53. Activates RAF1 by dephosphorylating it at 'Ser-259'.
Domains: Metallophos (PF00149)

Reactions:
A phosphoprotein + Water = a protein + Phosphate (experimental data)

Pathways:
Chagas disease (map05142); Dopaminergic synapse (map04728); Hepatitis C (map05160); Hippo signaling pathway (map04390); Long-term depression (map04730); mRNA surveillance pathway (map03015); Oocyte meiosis (map04114); PI3K-Akt signaling pathway (map04151); TGF-beta signaling pathway (map04350); Tight junction (map04530)

Associated metabolites:
Fe2+; Magnesium; Manganese; Phosphate; alpha-Tocopherol (PMID 17139284, 17016423); Water

Gene Ontology:
Biological process: inactivation of MAPK activity; ceramide metabolic process; positive regulation of protein serine/threonine kinase activity; regulation of transcription, DNA-dependent; fibroblast growth factor receptor signaling pathway; induction of apoptosis; negative regulation of cell growth; protein dephosphorylation; nuclear-transcribed mRNA catabolic process, nonsense-mediated decay; RNA splicing; meiosis; regulation of DNA replication; mesoderm development; second-messenger-mediated signaling; regulation of Wnt receptor signaling pathway; regulation of cell adhesion; negative regulation of epithelial to mesenchymal transition; negative regulation of tyrosine phosphorylation of Stat3 protein; protein heterotrimerization; regulation of protein autophosphorylation; regulation of protein catabolic process; regulation of receptor activity
Cellular component: cytosol; plasma membrane; mitochondrion; nucleus; membrane; microtubule cytoskeleton; spindle pole; chromosome, centromeric region; protein phosphatase type 2A complex
Function: catalytic activity; hydrolase activity
Molecular function: phosphoprotein phosphatase activity; metal ion binding

References:
PMID 15489334, PMID 19608861, PMID 9920888, PMID 2849764, PMID 2837763, PMID 1846293, PMID 1848668, PMID 8206937, PMID 10191253, PMID 1848320, PMID 2555176, PMID 16580887, PMID 16541025, PMID 17245430, PMID 17485487

Protein: Serine/threonine-protein phosphatase 2A catalytic subunit alpha isoform (gene PPP2CA, UniProt P67775, HMDBP02514, locus 5q31.1); also called PP2A-alpha, RP-C, Replication protein C